MNXR116066: mRNA guanylyltransferase

Reaction: a 5'-(5'-triphosphoguanosine)-(nucleotide)-[mRNA] (MNXM1102148) + diphosphate (MNXM11) = GTP (MNXM1103553) + a diphospho-5'-ribonucleotide-[mRNA] (MNXM1133912) + H(+) (MNXM1)
Mass and charge balanced.
Compounds:
- a 5'-(5'-triphosphoguanosine)-(nucleotide)-[mRNA] (MNXM1102148; metacycM:G5-pppR-mRNAs), C15H19N5O20P4*2, charge -4, SMILES [*]OP(=O)([O-])O[C@H]1[C@@H](O)[C@H]([*])O[C@@H]1COP(=O)([O-])OP(=O)([O-])OP(=O)([O-])OC[C@H]1O[C@@H](N2C=NC3=C2N=C(N)NC3=O)[C@H](O)[C@@H]1O
- diphosphate (MNXM11; chebi:33019), HO7P2, charge -3, SMILES [H]OP(=O)([O-])OP(=O)([O-])[O-]
- GTP (MNXM1103553; chebi:37565), C10H12N5O14P3, charge -4, SMILES NC1=NC2=C(N=CN2[C@@H]2O[C@H](COP(=O)([O-])OP(=O)([O-])OP(=O)([O-])[O-])[C@@H](O)[C@H]2O)C(=O)N1
- a diphospho-5'-ribonucleotide-[mRNA] (MNXM1133912; metacycM:5-pp-Ribonuc-mRNA), C5H7O13P3*2, charge -4, SMILES [*]OP(=O)([O-])O[C@H]1[C@@H](O)[C@H]([*])O[C@@H]1COP(=O)([O-])OP(=O)([O-])[O-]
- H(+) (MNXM1; mnx:PROTON), H, charge 1, SMILES [H+]
EC numbers: 2.7.7.50 (mRNA guanylyltransferase)

The same reaction in each source database:
- MetaCyc MRNA-GUANYLYLTRANSFERASE-RXN: a diphospho-5'-ribonucleotide-[mRNA] + GTP + H+ => a 5'-(5'-triphosphoguanosine)-(nucleotide)-[mRNA] + diphosphate
